Organism: Yersinia enterocolitica serotype O:8 / biotype 1B (strain NCTC 13174 / 8081)

Member: Phosphatidylglycerol--prolipoprotein diacylglyceryl transferase, gene lgt (YE3318), UniProt A1JPD0, EC 2.5.1.145
  L-cysteinyl-[prolipoprotein] + a 1,2-diacyl-sn-glycero-3-phospho-(1'-sn-glycerol) = an S-1,2-diacyl-sn-glyceryl-L-cysteinyl-[prolipoprotein] + sn-glycerol 1-phosphate + H(+) [RHEA:56712]
  Location: Cell inner membrane; Multi-pass membrane protein
  Function: Catalyzes the transfer of the diacylglyceryl group from phosphatidylglycerol to the sulfhydryl group of the N-terminal cysteine of a prolipoprotein, the first step in the formation of mature lipoproteins.
  Evidence for the pathway: by sequence model

Pathway: lipoprotein biosynthesis (diacylglyceryl transfer) (protein modification) in Yersinia enterocolitica serotype O:8 / biotype 1B (strain NCTC 13174 / 8081).
